Complex: BASC complex (BRCA1-associated genome surveillance complex)
Species: Homo sapiens
Database: CORUM
Description: The BASC complex may serve as a sensor for DNA damage.
Functions: nucleus; DNA repair; DNA damage response
Disease: BRCA1 is involved in breast cancer.
Purification: coimmunoprecipitation; molecular sieving; ion exchange chromatography
Reference: PMID 10783165

Subunits (12):
- ATM (ATM serine/threonine kinase): Serine-protein kinase ATM
- BLM (BLM RecQ like helicase): RecQ-like DNA helicase BLM
- BRCA1 (BRCA1 DNA repair associated): Breast cancer type 1 susceptibility protein
- MLH1 (mutL homolog 1): DNA mismatch repair protein Mlh1
- MRE11 (MRE11 double strand break repair nuclease): Double-strand break repair protein MRE11
- MSH2 (mutS homolog 2): DNA mismatch repair protein Msh2
- MSH6 (mutS homolog 6): DNA mismatch repair protein Msh6
- NBN (nibrin): Nibrin
- RAD50 (RAD50 double strand break repair protein): DNA repair protein RAD50
- RFC1 (replication factor C subunit 1): Replication factor C subunit 1
- RFC2 (replication factor C subunit 2): Replication factor C subunit 2
- RFC4 (replication factor C subunit 4): Replication factor C subunit 4
